Type: synthetic organic

Targets:
1. GluN2A [GRIN2A] (allosteric modulator, positive; pEC50 7.1; human; PMID 35785990)
2. GluN2B [GRIN2B] (allosteric modulator, positive; pEC50 7.1; human; PMID 35785990)

Ligand: SAGE-718